# DNTTIP2-ESR2 complex

Organism: Homo sapiens
Source: CORUM
Cell line: in vitro
Purification: gst pull down
Reference: PMID 15047147

The interaction between DNTTIP2 and estrogen receptor beta (ESR2) is not affected by estrogen.

Subunits (2):
- DNTTIP2 (deoxynucleotidyltransferase terminal interacting protein 2): Deoxynucleotidyltransferase terminal-interacting protein 2
- ESR2 (estrogen receptor 2): Estrogen receptor beta

Synonyms: ERBP-ESR2 complex
Functions: nucleus
Drugs: Using GST-pulldown experiments, it was shown that that estradiol (E2) does not affect the formation of the DNTTIP2-ESR2 complex (PMID: 15047147).
